EC 2.6.1.82, putrescine aminotransferase (SABIO-RK enzyme)
Other names: butane-1,4-diamine:2-oxoglutarate aminotransferase; putrescine-alpha-ketoglutarate transaminase; YgjG; putrescine:alpha-ketoglutarate aminotransferase; PAT; putrescine:2-oxoglutarate aminotransferase; putrescine transaminase
Class: Transferases > Transferring nitrogenous groups > Transaminases (aminotransferases)

Reactions measured:
- 2-Oxoglutarate + Putrescine <-> H2O + L-Glutamate + 1-Pyrroline